germacrene-A synthase
Rhea reaction RHEA:12516

Enzyme classification: EC 4.2.3.23, germacrene-A synthase
Equation: (2E,6E)-farnesyl diphosphate = (+)-(R)-germacrene A + diphosphate
Left side:
- (2E,6E)-farnesyl diphosphate [2-trans,6-trans-farnesyl diphosphate(3−)]: CHEBI:175763; formula C15H25O7P2, charge -3; SMILES CC(C)=CCC/C(C)=C/CC/C(C)=C/COP(=O)([O-])OP(=O)([O-])[O-]
Right side:
- (+)-(R)-germacrene A [(+)-germacrene A]: CHEBI:41595; formula C15H24, charge 0; SMILES C=C(C)[C@H]1C/C=C(\C)CC/C=C(\C)CC1
- diphosphate [diphosphate(3−)]: CHEBI:33019; formula HO7P2, charge -3; SMILES O=P([O-])([O-])OP(=O)([O-])O
Reaction SMILES (left to right): CC(C)=CCC/C(C)=C/CC/C(C)=C/COP(=O)([O-])OP(=O)([O-])[O-]>>C=C(C)[C@H]1C/C=C(\C)CC/C=C(\C)CC1.O=P([O-])([O-])OP(=O)([O-])O
Status: approved, chemically balanced.
Gene Ontology function: GO:0034005 germacrene-A synthase activity
Cross-references: MetaCyc RXN-11527; KEGG R07649
Specific form of: (2E,6E)-farnesyl diphosphate = germacrene A + diphosphate (RHEA:25452)

Enzymes curated in Swiss-Prot (10 proteins, 8 organisms):
- Cichorium intybus (Chicory): Germacrene A synthase short form (Q8LSC2; experimental; PMID:12011345); Germacrene A synthase long form (Q8LSC3; experimental; PMID:12011345, PMID:9701594)
- Coprinopsis cinerea (strain Okayama-7 / 130 / ATCC MYA-4618 / FGSC 9003) (Inky cap fungus) (Hormographiella aspergillata): COP3, Alpha-muurolene synthase (A8NE23; experimental; PMID:19400802, PMID:20889795)
- Helianthus annuus (Common sunflower): GAS2, Germacrene A synthase 2 (B0FGA9; physiological direction left-to-right; experimental; PMID:19580670); GAS1, Germacrene A synthase 1 (Q4U3F7; physiological direction left-to-right; experimental; PMID:19580670)
- Humulus lupulus (European hop): Germacrene-A synthase (B6SCF6; experimental; PMID:18775972)
- Matricaria chamomilla var. recutita (German chamomile) (Chamomilla recutita): Germacrene-A synthase (I6QSN0; experimental; PMID:22682202)
- Pogostemon cablin (Patchouli) (Mentha cablin): Germacrene A synthase (Q49SP5; experimental; PMID:16970904)
- Tanacetum parthenium (Feverfew) (Matricaria parthenium): GAS, Germacrene A synthase (F8UL80; physiological direction left-to-right; experimental; PMID:21620424)
- Xanthium strumarium (Rough cocklebur): TPS3, Sesquiterpene synthase TPS3 (A0A0D4D912; physiological direction left-to-right; experimental; PMID:26858282)

Literature: PMID:22682202, PMID:19580670, PMID:12011345, PMID:9701594, PMID:16970904
